Illustration of the type I IFN signaling pathway and its inhibition by the henipavirus P, V and W proteins
Henipaviruses Employ a Multifaceted Approach to Evade the Antiviral Interferon Response. Megan L. Shaw. Viruses. 2009 Dec;1(3):1190-1203. PMC3185527, F3

Illustration of the type I IFN signaling pathway and its inhibition by the henipavirus P, V and W proteins. IFN-α/β binds to the IFN-α/β receptor (composed of IFNAR1 and IFNAR2 subunits). The receptor-ligand interaction activates the Janus protein tyrosine kinases, TYK2 and JAK1, which in turn activate the STAT1 and STAT2 transcription factors via tyrosine phosphorylation. The phosphorylated STATs form a heterodimer and translocate to the nucleus where together with IRF9, they form the ISGF3 (IFN stimulated gene factor 3) complex. This transcription factor complex binds to IFN-stimulated response elements (ISRE) and activates transcription of IFN-stimulated genes (ISG). The P and V proteins bind to STAT1 (and STAT2 for V) in the cytoplasm and prevent its activation in response to IFN. The W protein acts via the same mechanism but it sequesters STAT1 in the nucleus in an inactive form.

Possible Homo sapiens genes, matched automatically to the figure's text: IFNAR2, IFNAR1, JAK1, TYK2, STAT1, STAT2
